Candidate Homo sapiens genes, from OCR of the figure and alias matching: CD80, CD86, LIF, HGF, TAM, S100A9, LIFR, TBK1

Caption: Effects of the tumor microenvironment on myeloid cell differentiation and metabolism. The black arrows indicate the developmental pathway of myeloid cell differentiation. In the presence of tumor-derived factors, the normal developmental pathways to mature DCs, M1 macrophages, or neutrophils are deregulated as indicate by red crosses. These processes result in the accumulation of immature DCs, tumor-associated macrophages, and undifferentiated polymorphonuclear (PMN)- and monocytic(M)-MDSCs. The red and blue arrows indicate up- or down-regulated key molecules and metabolic profiles, the question marks indicate those remain unknown.
Paper: STAT3 in Tumor-Associated Myeloid Cells: Multitasking to Disrupt Immunity. Yu-Lin Su, et al. Int J Mol Sci. 2018 Jun;19(6):1803. PMC6032252, F1
Pathway figure: The tumor microenvironment on myeloid cell differentiation and metabolism
